Pathway figure: Schematics of the retroviral replication cycle
Paper: On the general theory of the origins of retroviruses. Misaki Wayengera. Theor Biol Med Model. 2010;7:5-5. PMC2830970, Figure 1
Possible Homo sapiens genes, matched automatically to the figure's text: CD4, CXCR4, CCR5

Caption: Schematics of the retroviral replication cycle. This figure illustrates the pathway of a retrovirus during infection of a susceptible host cell. Note the processes of (1) viral attachment to a specific receptor, (2) viral entry, (3) viral reverse transcription, (4) nuclear entry of double-stranded viral DNA, (5) viral integration into host genome, (6) viral genomic replication, (7) viral packaging and (8) budding and exit. Note that the scalars and tensors in figure act at any of these steps. Source Citation [].
